MNXR146132: L-Prolinylglycine exchange

Reaction: L-prolinylglycine (MNXM1370137) [side 1] = L-prolinylglycine (MNXM1370137) [side 2]
Mass and charge balanced. Transport between compartments.

The same reaction in each source database:
- BiGG EX_progly_e (L-Prolinylglycine exchange): L-Prolinylglycine [model boundary] = L-Prolinylglycine [extracellular]
- BiGG PROGLYtex (L-Prolinylglycine transport via diffusion (extracellular to periplasm)): L-Prolinylglycine [periplasm] = L-Prolinylglycine [extracellular]
- BiGG PROGLyt (Transport of Prolylglycine): L-Prolinylglycine [extracellular] = L-Prolinylglycine [cytosol]
- VMH PROGLyt: L-Prolinylglycine [cytosol] => L-Prolinylglycine [extracellular]
